# TalR regulon

Organism: Delftia acidovorans SPH-1
Source: RegPrecise 3
Regulator type: Transcription factor
Size: 3 genes in 2 operons
Method: comparative genomics reconstruction; positions are relative to the first gene's start codon

Regulated operons:
Operon talR
  Sites: GAATGACATCGTTGTCATTT at -212 (score 6.8); AAATGATATCGTTGTCATTT at -132 (score 7)
  talR (Daci_4288): Predicted L-talarate-specific transcriptional regulator, LacI family
Operon tctC-talD
  Sites: AAATGACAACGATATCATTT at -117 (score 7); AAATGACAACGATGTCATTC at -37 (score 6.8)
  tctC (Daci_4289): Tripartite tricarboxylate transporter family receptor, putative transporter for L-talarate
  talD (Daci_4290): L-talarate dehydratase (EC 4.2.1.-)

Biological process: L-talarate utilization
Effector: L-talarate
Regulator family: LacI
Regulator locus tag: Daci_4288
Regulog: TalR - Comamonadaceae
